Pathway: NAD(+) biosynthesis
Organism: Rhizobium etli (strain CIAT 652)

Class: Cofactor biosynthesis

Sub-pathway: nicotinate D-ribonucleotide from nicotinate
Step 1 of 1: Nicotinate phosphoribosyltransferase, gene pncB (RHECIAT_CH0000225), UniProt B3PXL5, EC 6.3.4.21
  5-phospho-alpha-D-ribose 1-diphosphate + nicotinate + ATP + H2O = nicotinate beta-D-ribonucleotide + ADP + phosphate + diphosphate [RHEA:36163]
  Function: Catalyzes the synthesis of beta-nicotinate D-ribonucleotide from nicotinate and 5-phospho-D-ribose 1-phosphate at the expense of ATP.
  Evidence for the pathway: by sequence model

Sub-pathway: deamido-NAD(+) from nicotinate D-ribonucleotide
Step 1 of 1: Probable nicotinate-nucleotide adenylyltransferase, gene nadD (RHECIAT_CH0004359), UniProt B3PRZ6, EC 2.7.7.18
  nicotinate beta-D-ribonucleotide + ATP + H(+) = deamido-NAD(+) + diphosphate [RHEA:22860]
  Evidence for the pathway: by sequence model
